EC 6.4.1.2: acetyl-CoA carboxylase (BRENDA) (part 13 of 18)
Reaction: ATP + acetyl-CoA + HCO3- = ADP + phosphate + malonyl-CoA

KM:
- Km-values in presence and absence of 5% polyethylene glycol 3350; Lolium multiflorum [Evenson 1994]
- effect of citrate or isocitrate on Km-values; Spinacia oleracea, Persea americana [Mohan 1980]
- kinetics; Rhizobium etli, Escherichia coli [Dunn 2004, Tong 2005]
- kinetics of chimeric complexes of wild-type and mutant propionyl-CoA carboxylase, EC 6.4.1.3, subunits and acetyl-CoA carboxylase subunits; Streptomyces coelicolor [Diacovich 2004]
- kinetics of recombinant wild-type and mutant enzymes; Saccharomyces cerevisiae [Zhang 2004a]
- steady-state kinetic analysis of ACC2, kinetic mechanism, overview; Homo sapiens [Kaushik 2009]
- 0.0002 mM for acetyl-CoA (in 50 mM HEPES (pH 7.5), 2.0 mM MgCl2, 2.0 mM ATP, 2.0 mM potassium citrate, 12.5 mM sodium bicarbonate, 1 mg/ml bovine serum albumin, and 0.005 mM acetyl-CoA, at 25°C); Homo sapiens [Kim 2007]
- 0.0088 mM for acetyl-CoA (pH 8, 20°C); Acinetobacter baumannii [Alves 2011]
- 0.01 mM for acetyl-CoA (cytosolic enzyme from strain Rothamsted, pH 8.0, 30°C); Alopecurus myosuroides [Price 2003]
- 0.013 mM for acetyl-CoA (mutant enzyme); Pisum sativum [Bettey 1992]
- 0.015 mM for ATP; Rattus norvegicus [Tanabe 1981]
- 0.016 mM for malonyl-CoA; Rattus norvegicus [Tanabe 1981]
- 0.021 mM for acetyl-CoA (wild type enzyme); Pisum sativum [Bettey 1992]
- 0.0215 mM for acetyl-CoA (adipose tissue); Rattus norvegicus [Trumble 1995]
- 0.025 mM for acetyl-CoA; Rattus norvegicus [Tanabe 1981]
- 0.0317 mM for acetyl-CoA (hindlimb muscle); Rattus norvegicus [Trumble 1995]
- 0.034 mM for acetyl-CoA (at 37°C); Homo sapiens [Cheng 2007]
- 0.037 mM for acetyl-CoA (at 37°C); Rattus norvegicus [Cheng 2007]
- 0.038 mM for ATP; Brassica napus [Slabas 1985]
- 0.038 mM for ATP (propionyl-CoA); Pisum sativum [Dehaye 1994]
- 0.04 mM for ATP (non-mesophyll chloroplast isoform); Zea mays [Herbert 1994]
- 0.04 mM for ATP (pH 7.5, 65°C); Metallosphaera sedula [Hugler 2003]
- 0.04 mM for ATP (with acetyl-CoA as cosubstrate, at pH 7.5 and 70°C); Acidianus brierleyi [Chuakrut 2003b]
- 0.045 mM for propionyl-CoA; Rattus norvegicus [Miller 1975]
- 0.048 mM for acetyl-CoA (pH 7.5, recombinant enzyme); Homo sapiens [Kaushik 2009]
- 0.0487 mM for acetyl-CoA (pH 8, 20°C); Klebsiella pneumoniae [Alves 2011]
- 0.05 mM for acetyl-CoA; Ricinus communis, Rattus norvegicus [Finlayson 1983, Miller 1975]
- 0.05 mM for acetyl-CoA (mesophyll chloroplast isoform); Zea mays [Herbert 1994]
- 0.05 mM for ATP (with propionyl-CoA as cosubstrate, at pH 7.5 and 70°C); Acidianus brierleyi [Chuakrut 2003b]
- 0.052 mM for ATP (in 50 mM HEPES (pH 7.5), 2.0 mM MgCl2, 2.0 mM ATP, 2.0 mM potassium citrate, 12.5 mM sodium bicarbonate, 1 mg/ml bovine serum albumin, and 0.005 mM acetyl-CoA, at 25°C); Homo sapiens [Kim 2007]
- 0.053 mM for ATP (wild-type, pH 7.5, temperature not specified in the publication); Saccharomyces cerevisiae [Wei 2015]
- 0.0576 mM for ATP (hindlimb muscle); Rattus norvegicus [Trumble 1995]
- 0.058 mM for acetyl-CoA (at 37°C); Homo sapiens [Cheng 2007]
- 0.0588 mM for ATP (second value 0.227 mM); Rattus norvegicus [Miller 1975]
- 0.06 mM for acetyl-CoA (pH 7.5, 65°C); Metallosphaera sedula [Hugler 2003]
- 0.065 mM for ATP; Cyclotella cryptica [Roessler 1990]
- 0.07 mM for ATP; Petroselinum crispum [Egin-Bühler 1983]
- 0.07 mM for ATP (ATP); Yarrowia lipolytica [Mishina 1981]
- 0.074 mM for acetyl-CoA; Brassica napus [Slabas 1985]
- 0.074 mM for ATP (mutant Y83A, pH 7.5, temperature not specified in the publication); Saccharomyces cerevisiae [Wei 2015]
- 0.075 mM for malonyl-CoA (pH 8.0, recombinant wild-type enzyme); Saccharomyces cerevisiae [Zhang 2004a]
- 0.08 mM for ATP (cytosolic enzyme, pH 8.0, 30°C); Zea mays [Price 2003]
- 0.08 mM for ATP (plastidic enzyme from strain Rothamsted, pH 8.0, 30°C); Alopecurus myosuroides [Price 2003]
- 0.08 mM for ATP (plastidic enzyme, pH 8.0, 30°C); Zea mays [Price 2003]
- 0.083 mM for ATP (pH 8, 20°C); Klebsiella pneumoniae [Alves 2011]
- 0.09 mM for acetyl-CoA (non-mesophyll chloroplast isoform); Zea mays [Herbert 1994]
- 0.092 mM for propionyl-CoA (wild type subunit AccB, in 100 mM potassium phosphate, pH 7.6, at 30°C); Streptomyces coelicolor [Arabolaza 2010]
- 0.095 mM for acetyl-CoA (mesophyll chloroplast isoform); Zea mays [Herbert 1994]
- 0.099 mM for butyryl-CoA (wild type subunit AccB, in 100 mM potassium phosphate, pH 7.6, at 30°C); Streptomyces coelicolor [Arabolaza 2010]
- 0.1 mM for acetyl-CoA (wild type subunit AccB, in 100 mM potassium phosphate, pH 7.6, at 30°C); Streptomyces coelicolor [Arabolaza 2010]
- 0.1 mM for ATP; Ricinus communis [Finlayson 1983]
- 0.1 mM for ATP (propionyl-CoA); Anser anser [Rainwater 1982]
- 0.1 mM for biotin (isolated biotin carboxylase domain); Escherichia coli [Tong 2005]
- 0.1 mM for malonyl-CoA (pH 8.0, recombinant subunits AccA and AccD); Escherichia coli [Freiberg 2004]
- 0.1 mM for propionyl-CoA (at pH 7.5 and 70°C); Acidianus brierleyi [Chuakrut 2003b]
- 0.1037 mM for ATP (pH 8, 20°C); Acinetobacter baumannii [Alves 2011]
- 0.105 mM for ATP (pH 8.0); Rhizobium etli [Dunn 2004]
- 0.1065 mM for ATP (adipose tissue); Rattus norvegicus [Trumble 1995]
- 0.11 mM for acetyl-CoA; Zea mays [Nikolau 1984]
- 0.11 mM for acetyl-CoA (cytosolic enzyme from strain Notts A1, pH 8.0, 30°C); Alopecurus myosuroides [Price 2003]
- 0.11 mM for acetyl-CoA (cytosolic enzyme, pH 8.0, 30°C); Zea mays, Festuca rubra [Price 2003]
- 0.11 mM for ATP (mutant Q608R, pH 7.5, temperature not specified in the publication); Saccharomyces cerevisiae [Wei 2015]
- 0.12 mM for acetyl-CoA (plastidic enzyme, pH 8.0, 30°C); Zea mays [Price 2003]
- 0.12 mM for ATP (at 37°C); Homo sapiens [Cheng 2007]
- 0.12 mM for ATP (cytosolic enzyme, pH 8.0, 30°C); Festuca rubra [Price 2003]
- 0.125 mM for ATP (pH 7.5, recombinant enzyme); Homo sapiens [Kaushik 2009]
- 0.14 mM for acetyl-CoA (pH 8.0, 30°C, recombinant enzyme); Ustilago maydis [Weatherly 2004]
- 0.14 mM for acetyl-CoA (plastidic enzyme from strain Rothamsted, pH 8.0, 30°C); Alopecurus myosuroides [Price 2003]
- 0.14 mM for ATP (9686 enzyme); Glycine max [Charles 1986a]
- 0.142 mM for acetyl-CoA; Anser anser [Rainwater 1982]
- 0.143 mM for butyryl-CoA; Anser anser [Rainwater 1982]
- 0.144 mM for propionyl-CoA (pH 8.0); Rhizobium etli [Dunn 2004]
- 0.147 mM for ATP (at 37°C); Rattus norvegicus, Homo sapiens [Cheng 2007]
- 0.15 mM for acetyl-CoA; Petroselinum crispum [Egin-Bühler 1983]
- 0.15 mM for acetyl-CoA (MgATP2-, mutant enzyme); Pisum sativum [Bettey 1992]
- 0.15 mM for ATP (mutant R656E, pH 7.5, temperature not specified in the publication); Saccharomyces cerevisiae [Wei 2015]
- 0.15 mM for ATP (plastidic enzyme, pH 8.0, 30°C); Festuca rubra [Price 2003]
- 0.15 mM for malonyl-CoA (pH 8.0, recombinant subunits AccA and AccD); Staphylococcus aureus [Freiberg 2004]
- 0.16 mM for acetyl-CoA (plastidic enzyme from strain Notts A1, pH 8.0, 30°C); Alopecurus myosuroides [Price 2003]
- 0.16-0.19 mM for ATP (wild type enzyme); Pisum sativum [Bettey 1992]
- 0.17 mM for acetyl-CoA (9686 enzyme); Glycine max [Charles 1986a]
- 0.17 mM for acetyl-CoA (at pH 7.5 and 70°C); Acidianus brierleyi [Chuakrut 2003b]
- 0.17 mM for acetyl-CoA (pH 7.5, 70°C); Acidianus brierleyi [Chuakrut 2003a]
- 0.18 mM for ATP (cytosolic enzyme from strain Rothamsted, pH 8.0, 30°C); Alopecurus myosuroides [Price 2003]
- 0.19 mM for ATP (pH 8.0, 30°C, recombinant enzyme); Ustilago maydis [Weatherly 2004]
- 0.2 mM for acetyl-CoA (plastidic enzyme, pH 8.0, 30°C); Festuca rubra [Price 2003]
- 0.226 mM for acetyl-CoA; Pisum sativum [Dehaye 1994]
- 0.227 mM for ATP (second value 0.0588 mM); Rattus norvegicus [Miller 1975]
- 0.233 mM for acetyl-CoA; Cyclotella cryptica [Roessler 1990]
- 0.26 mM for acetyl-CoA; Yarrowia lipolytica [Mishina 1981]
- 0.3 mM for HCO3- (pH 7.5, 65°C); Metallosphaera sedula [Hugler 2003]
- 0.32 mM for acetyl-CoA (Wayne enzyme); Glycine max [Charles 1986a]
- 0.39 mM for HCO3- (cytosolic enzyme, pH 8.0, 30°C); Zea mays [Price 2003]
- 0.392 mM for acetyl-CoA (pH 8.0); Rhizobium etli [Dunn 2004]
- 0.46 mM for ATP (Wayne enzyme); Glycine max [Charles 1986a]
- 0.47 mM for ATP (plastidic enzyme from strain Notts A1, pH 8.0, 30°C); Alopecurus myosuroides [Price 2003]
- 0.5 mM for ATP (cytosolic enzyme from strain Notts A1, pH 8.0, 30°C); Alopecurus myosuroides [Price 2003]
- 0.6 mM for HCO3- (non-mesophyll chloroplast isoform); Zea mays [Herbert 1994]
- 0.645 mM for HCO3- (pH 8.0); Rhizobium etli [Dunn 2004]
- 0.75 mM for HCO3-; Cyclotella cryptica [Roessler 1990]
- 0.75 mM for malonyl-CoA (pH 8.0, recombinant mutant enzymes); Saccharomyces cerevisiae [Zhang 2004a]
- 0.83 mM for Mg2+ (pH 8.0); Rhizobium etli [Dunn 2004]
- 1 mM for HCO3-; Petroselinum crispum [Egin-Bühler 1983]
- 1.09 mM for HCO3- (plastidic enzyme, pH 8.0, 30°C); Zea mays [Price 2003]
- 1.13 mM for HCO3- (Wayne enzyme); Glycine max [Charles 1986a]
- 1.15 mM for HCO3- (plastidic enzyme, pH 8.0, 30°C); Festuca rubra [Price 2003]
- 1.2 mM for acetyl-CoA (mesophyll chloroplast isoform); Zea mays [Herbert 1994]
- 1.25 mM for acetodethio-CoA; Rattus norvegicus [Tanabe 1981]
- 1.25 mM for HCO3- (cytosolic enzyme from strain Notts A1, pH 8.0, 30°C); Alopecurus myosuroides [Price 2003]
- 1.38 mM for HCO3- (cytosolic enzyme, pH 8.0, 30°C); Festuca rubra [Price 2003]
- 1.38 mM for HCO3- (plastidic enzyme from strain Rothamsted, pH 8.0, 30°C); Alopecurus myosuroides [Price 2003]
- 1.4 mM for HCO3-; Zea mays [Nikolau 1984]
- 1.56 mM for HCO3- (9686 enzyme); Glycine max [Charles 1986a]
- 1.64 mM for HCO3- (plastidic enzyme from strain Notts A1, pH 8.0, 30°C); Alopecurus myosuroides [Price 2003]
- 1.75 mM for HCO3- (cytosolic enzyme from strain Rothamsted, pH 8.0, 30°C); Alopecurus myosuroides [Price 2003]
- 10 mM for Biocytin (pH 8.0, recombinant subunits AccA and AccD); Escherichia coli [Freiberg 2004]
- 10 mM for HCO3-; Rattus norvegicus [Miller 1975]
- 12.8 mM for HCO3- (at 37°C); Homo sapiens [Cheng 2007]
- 2.1 mM for HCO3- (pH 7.5, recombinant enzyme); Homo sapiens [Kaushik 2009]
- 2.25 mM for HCO3-; Rattus norvegicus [Trumble 1995]
- 2.5 mM for HCO3- (hindlimb muscle); Rattus norvegicus [Tanabe 1981]
- 2.73 mM for HCO3- (adipose tissue); Rattus norvegicus [Trumble 1995]
- 2.8-3.5 mM for HCO3- (wild type); Pisum sativum [Bettey 1992]
- 3 mM for biotin (isolated carboxyltransferase domain); Escherichia coli [Tong 2005]
- 3 mM for HCO3-; Brassica napus, Ricinus communis [Slabas 1985, Finlayson 1983]
- 3 mM for HCO3- (at 37°C); Homo sapiens [Cheng 2007]
- 3-3.5 mM for HCO3- (mutant enzyme); Pisum sativum [Bettey 1992]
- 3.7 mM for HCO3-; Yarrowia lipolytica [Mishina 1981]
- 4.7 mM for HCO3-; Euglena gracilis [Watanabe 1988]
- 5.1 mM for HCO3- (at 37°C); Rattus norvegicus [Cheng 2007]
- 70 mM for Biocytin (pH 8.0, recombinant subunits AccA and AccD); Staphylococcus aureus [Freiberg 2004]

kcat:
- 0.155 s-1 for ATP (in 50 mM HEPES (pH 7.5), 2.0 mM MgCl2, 2.0 mM ATP, 2.0 mM potassium citrate, 12.5 mM sodium bicarbonate, 1 mg/ml bovine serum albumin, and 0.005 mM acetyl-CoA, at 25°C); Homo sapiens [Kim 2007]
- 0.192 s-1 for acetyl-CoA (in 50 mM HEPES (pH 7.5), 2.0 mM MgCl2, 2.0 mM ATP, 2.0 mM potassium citrate, 12.5 mM sodium bicarbonate, 1 mg/ml bovine serum albumin, and 0.005 mM acetyl-CoA, at 25°C); Homo sapiens [Kim 2007]
- 1.6 s-1 for ATP (mutant Y83A, pH 7.5, temperature not specified in the publication); Saccharomyces cerevisiae [Wei 2015]
- 10.1 s-1 for acetyl-CoA (at 37°C); Homo sapiens [Cheng 2007]
- 11.6 s-1 for acetyl-CoA (at 37°C); Rattus norvegicus [Cheng 2007]
- 11.6 s-1 for acetyl-CoA (co-substrate: ATP, HCO3-, pH 8, 20°C); Acinetobacter baumannii [Alves 2011]
- 11.8 s-1 for acetyl-CoA (at 37°C); Homo sapiens [Cheng 2007]
- 16 s-1 for ATP (mutant Q608R, pH 7.5, temperature not specified in the publication); Saccharomyces cerevisiae [Wei 2015]
- 2-8 s-1 for acetyl-CoA (pH 7.5, 65°C); Metallosphaera sedula [Hugler 2003]
- 2.9 s-1 for acetyl-CoA (pH 7.5, recombinant enzyme); Homo sapiens [Kaushik 2009]
- 30.1 s-1 for acetyl-CoA (co-substrate: ATP, HCO3-, pH 8, 20°C); Klebsiella pneumoniae [Alves 2011]
- 5 s-1 for ATP (mutant R656E, pH 7.5, temperature not specified in the publication); Saccharomyces cerevisiae [Wei 2015]
- 8.5 s-1 for ATP (wild-type, pH 7.5, temperature not specified in the publication); Saccharomyces cerevisiae [Wei 2015]

Specific activity:
- no differences in activity in muscle; Rattus norvegicus [Atkinson 2002]
- 0.00000132 µmol/min/mg (pH 8, 20°C); Saccharomyces cerevisiae [Rajamohan 2011]
- 0.000009 µmol/min/mg (wild-type tuber); Solanum tuberosum [Klaus 2004]
- 0.000086-0.000096 µmol/min/mg (transgenic tubers highly overexpressing the Arabidopsis thaliana enzyme); Solanum tuberosum [Klaus 2004]
- 0.0002 µmol/min/mg (crude extract, pH 7.8, 60°C); Acidianus infernus [Menendez 1999]
- 0.00033 µmol/min/mg (wild type rat liver, 37°C); Rattus norvegicus [Atkinson 2002]
- 0.00038 µmol/min/mg (ACC activity in hypothalamus); Homo sapiens [Swierczynski 2008]
- 0.0004 µmol/min/mg (acetyl-CoA carboxylase activity, strain CE3); Rhizobium etli [Dunn 2004]
- 0.0005 µmol/min/mg (acetyl-CoA carboxylase activity, strain 12-53); Rhizobium etli [Dunn 2004]
- 0.0007 µmol/min/mg (ACC activity in liver); Homo sapiens [Swierczynski 2008]
- 0.00096 µmol/min/mg (cell lysate); Homo sapiens [Kim 2007]
- 0.001 µmol/min/mg (acetyl-CoA carboxylase activity, strain CFNX218); Rhizobium etli [Dunn 2004]
- 0.0015 µmol/min/mg (control rats, pH 7.5, 37°C); Rattus norvegicus [Thampy 2000]
- 0.0025 µmol/min/mg (crude extract, pH 7.8, 60°C); Sulfuracidifex metallicus [Menendez 1999]
- 0.0025 µmol/min/mg (troglitazone treated rats, pH 7.5, 37°C); Rattus norvegicus [Thampy 2000]
- 0.006 µmol/min/mg (propionyl-CoA carboxylase activity, strain CE3); Rhizobium etli [Dunn 2004]
- 0.0064 µmol/min/mg (propionyl-CoA carboxylase activity, strain 12-53); Rhizobium etli [Dunn 2004]
- 0.0078 µmol/min/mg (propionyl-CoA carboxylase activity, strain CFNX218); Rhizobium etli [Dunn 2004]
- 0.00875 µmol/min/mg (JCR:LA-cp rat liver, 37°C); Rattus norvegicus [Atkinson 2002]
- 0.00921 µmol/min/mg (after purification); Homo sapiens [Kim 2007]
- 0.013 µmol/min/mg (crude extract, pH 7.8, 55°C); Metallosphaera sedula [Menendez 1999]
- 0.015 µmol/min/mg (crude extract, pH 7.8, 55°C); Chloroflexus aurantiacus [Menendez 1999]
- 0.065 µmol/min/mg; Brassica napus [Slabas 1985]
- 0.092 µmol/min/mg (seed); Pisum sativum [Dehaye 1994]
- 0.121 µmol/min/mg (leaf); Pisum sativum [Dehaye 1994]
- 0.244 µmol/min/mg; Pisum sativum [Bettey 1992]
- 0.3 µmol/min/mg (purified recombinant enzyme); Ustilago maydis [Weatherly 2004]
- 0.4 µmol/min/mg (purified recombinant enzyme); Staphylococcus aureus [Freiberg 2004]
- 0.786 µmol/min/mg (recombinant N-terminal deletion mutant, pH 7.4, 37°C); Homo sapiens [Hwang 2014]
- 0.844 µmol/min/mg; Zea mays [Nikolau 1984]
- 1.336 µmol/min/mg (recombinant N-terminal deletion mutant treated with Lambda protein phosphatase, pH 7.4, 37°C); Homo sapiens [Hwang 2014]
- 1.363 µmol/min/mg (recombinant N-terminal deletion mutant, pH 7.4, 37°C, presence of 5 mM citrate); Homo sapiens [Hwang 2014]
- 1.508 µmol/min/mg; Hordeum vulgare [Motel 1993]
- 12.2 µmol/min/mg; Rattus norvegicus [Ahmad 1981]
- 14.5 µmol/min/mg (pH 7.5, 70°C, acetyl-CoA carboxylase activity); Acidianus brierleyi [Chuakrut 2003a]
- 14.6 µmol/min/mg; Rattus norvegicus, Cyclotella cryptica [Inoue 1975, Roessler 1990]
- 154.9 µmol/min/mg (purified plastidic enzyme from strain Rothamsted, pH 8.0, 30°C); Alopecurus myosuroides [Price 2003]
- 17 µmol/min/mg; Rattus norvegicus [Ahmad 1978]
- 184.2 µmol/min/mg (purified plastidic enzyme, pH 8.0, 30°C); Festuca rubra [Price 2003]
- 2.052 µmol/min/mg; Ricinus communis [Finlayson 1983]
- 2.246 µmol/min/mg (recombinant N-terminal deletion mutant, pH 7.4, 37°C, presence of 10 mM citrate); Homo sapiens [Hwang 2014]
- 2.6 µmol/min/mg (hindlimb muscle); Rattus norvegicus [Trumble 1995]
- 217 µmol/min/mg (purified plastidic enzyme, pH 8.0, 30°C); Zea mays [Price 2003]
- 24.9 µmol/min/mg (purified cytosolic enzyme, pH 8.0, 30°C); Festuca rubra [Price 2003]
- 26.93 µmol/min/mg (purified native enzyme); Rattus norvegicus [Chen 2009]
- 3.2 µmol/min/mg (purified enzyme, pH 7.5, 65°C); Metallosphaera sedula [Hugler 2003]
- 3.5 µmol/min/mg; Lolium multiflorum [Evenson 1994]
- 3.5 µmol/min/mg (purified cytosolic enzyme from strain Notts A1, pH 8.0, 30°C); Alopecurus myosuroides [Price 2003]
- 34.9 µmol/min/mg (purified cytosolic enzyme, pH 8.0, 30°C); Zea mays [Price 2003]
- 4.186 µmol/min/mg (recombinant N-terminal deletion mutant, pH 7.4, 37°C, presence of 20 mM citrate); Homo sapiens [Hwang 2014]
- 4.2 µmol/min/mg; Oryctolagus cuniculus [Hardie 1981]
- 41.3 µmol/min/mg (purified cytosolic enzyme from strain Rothamsted, pH 8.0, 30°C); Alopecurus myosuroides [Price 2003]
- 5 µmol/min/mg; Anser anser [Rainwater 1982]
- 5.54 µmol/min/mg; Zea mays [Egli 1993]
- 52.4 µmol/min/mg (purified plastidic enzyme from strain Notts A1, pH 8.0, 30°C); Alopecurus myosuroides [Price 2003]
- 6 µmol/min/mg; Saccharomyces cerevisiae [Sumper 1981]
- 6.05 µmol/min/mg; Rattus norvegicus [Tanabe 1981]
- 7.27 µmol/min/mg (purified enzyme, substrate propionyl-CoA); Rhizobium etli [Dunn 2004]

Function:
- malfunction (in procyclic forms, ACC RNAi results in 50-75% reduction in fatty acid elongation and a 64% reduction in growth in low-lipid media. In bloodstream forms, ACC RNAi results in a minor 15% decrease in fatty acid elongation and no growth defect in culture, even in low-lipid media. ACC RNAi does attenuate virulence in a mouse model of infection); Trypanosoma brucei [Vigueira 2011]
- malfunction (inhibition of ACC1 through either RNA interference or inhibitor treatment (0.01 mg/ml 5-tetradecyloxy-2-furoic acid) attenuates human cytomegalovirus replication); Homo sapiens [Spencer 2011]
- malfunction (reducing ACC1 expression results in globally increased histone acetylation and altered transcriptional regulation); Saccharomyces cerevisiae [Galdieri 2012]
- malfunction (transfer DNA insertional alleles that completely eliminate the accumulation of subunit BCCP2 have no perceptible effect on plant growth, development, and fatty acid accumulation. In contrast, transfer DNA insertional null allele of the CAC1A gene for subunit BCCP1 is embryo lethal and deleteriously affects pollen development and germination. Reducing BCCP1 accumulation to 35% of wild type levels, decreases fatty acid accumulation and severely affects normal vegetative plant growth); Arabidopsis thaliana [Li 2011]
- metabolism (ACC is required for elongation of fatty acids, both laurate and myristate are elongated to products up to 18 carbons); Trypanosoma brucei [Vigueira 2011]
- metabolism (ACC1 is the rate-limiting enzyme of fatty acid biosynthesis); Homo sapiens [Spencer 2011]
- metabolism (ACCase is a key enzyme for de novo fatty acid biosynthesis); Arabidopsis thaliana [Li 2011]
- metabolism (acetyl-CoA carboxylase is the rate limiting enzyme in de novo lipid synthesis); Homo sapiens [Chonan 2009]
- physiological function (ACC is required by procyclic forms for growth in culture under lipid-limited conditions and by bloodstream forms for full virulence in mice); Trypanosoma brucei [Vigueira 2011]
- physiological function (ACCase is a key enzyme initiating the synthesis of fatty acids in plastids); Arabidopsis thaliana [Bourrellier 2010]
- physiological function (ACCase is essential for plant seed development); Arabidopsis thaliana [Li 2011]
- physiological function (Acc1p activity regulates the availability of acetyl-CoA for histone acetyltransferases and provide an additional link between intermediary metabolism and histone acetylation and transcriptional regulation); Saccharomyces cerevisiae [Galdieri 2012]
- physiological function (acetyl-CoA carboxylase plays important roles in modulating energy metabolism); Homo sapiens [Chonan 2009]
- physiological function (in a biotype resistant to five ACCase inhibitor herbicides tested the transcription of ACCase is 3.4-9.3 times higher than in the susceptible biotype. ACCase gene copy number is 5-7 times higher in the resistant compared with the susceptible biotype. ACCase gene overexpression is directly related to the increase of the ACCase gene copy number); Digitaria sanguinalis [Laforest 2017]
- physiological function (inactivation of the putative mitochondrial targeting sequence leads to decreased lipoylation and mitochondrial fragmentation); Homo sapiens [Monteuuis 2017]
- physiological function (inhibition of Acc1 in endotheial cells shifts the lipid composition of membranes. Membrane fluidity, filopodia formation, and migratory capacity are reduced. The antimigratory action of inhibition depends on an increase in the cellular proportion of polyunsaturated fatty acids and on a decreased level of phosphatidylglycerol); Homo sapiens [Glatzel 2018]
- physiological function (specific knockdown of Acc1 leads to decreased lipoylation and mitochondrial fragmentation. Simultaneous knockdown of ACSF3, encoding a mitochondrial malonyl-CoA synthetase, results in almost complete ablation of protein lipoylation); Mus musculus [Monteuuis 2017]

References:
[Charles 1986a] Charles, D.J.; Cherry, J.H. Purification and characterization of acetyl-CoA carboxylase from developing soybean seeds (1986), Phytochemistry, 25, 1067-1071.
[Slabas 1985] Slabas, A.R.; Hellyer, A. Rapid purification of a high molecular weight subunit polypeptide form of rape seed acetyl CoA carboxylase (1985), Plant Sci., 39, 177-182.
[Nikolau 1984] Nikolau, B.J.; Hawke, J.C. Purification and characterization of maize leaf acetyl-coenzyme A carboxylase (1984), Arch. Biochem. Biophys., 228, 86-96.
[Finlayson 1983] Finlayson, S.A.; Dennis, D.T. Acetyl-coenzyme A carboxylase from the developing endosperm of Ricinus communis. I. Isolation and characterization (1983), Arch. Biochem. Biophys., 225, 576-585.
[Egin-Bühler 1983] Egin-Bühler, B.; Ebel, J. Improved purification and further characterization of acetyl-CoA carboxylase from cultured cells of parsley (Petroselinum hortense) (1983), Eur. J. Biochem., 133, 335-339.
[Rainwater 1982] Rainwater, D.L.; Kolattukudy, P.E. Purification and characterization of acyl-CoA carboxylase from the goose uropygial gland which produces multimethyl-branched acids and evidence for its identity with avian acetyl-CoA carboxylase (1982), Arch. Biochem. Biophys., 213, 372-383.
[Mishina 1981] Mishina, M.; Kamiryo, T.; Numa, S. Acetyl-CoA carboxylase from Candida lipolytica. EC 6.4.1.2 Acetyl-CoA:carbon-dioxide ligase (ADP-forming) (1981), Methods Enzymol., 71, 37-44.
[Sumper 1981] Sumper, M. Acetyl-CoA carboxylase from yeast (1981), Methods Enzymol., 71, 34-37.
[Hardie 1981] Hardie, D.G.; Guy, P.S.; Cohen, P. Acetyl-CoA carboxylase and fatty acid synthase from lactating rabbit and rat mammary gland (1981), Methods Enzymol., 71, 26-33.
[Ahmad 1981] Ahmad, F.; Ahmad, P.M. Acetyl-CoA carboxylase from rat mammary gland (including an additional step yielding fatty acid synthase) (1981), Methods Enzymol., 71, 16-26.
[Tanabe 1981] Tanabe, T.; Nakanishi, S.; Hashimoto, T.; Ogiwara, H.; Nikawa, J.I.; Numa, S. Acetyl-CoA carboxylase from rat liver. EC 6.4.1.2 Acetyl-CoA:carbon-dioxide ligase (ADP-forming) (1981), Methods Enzymol., 71, 5-16.
[Ahmad 1978] Ahmad, F.; Ahmad, P.M.; Pieretti, L.; Watters, G.T. Purification and subunit structure of rat mammary gland acetyl coenzyme A carboxylase (1978), J. Biol. Chem., 253, 1733-1737.
[Miller 1975] Miller, A.L.; Levy, H.R. Acetyl-CoA carboxylase from rat mammary gland (1975), Methods Enzymol., 35B, 11-17.
[Inoue 1975] Inoue, H.; Lowenstein, J.M. Acetyl coenzyme A carboxylase from rat liver (1975), Methods Enzymol., 35B, 3-11.
[Mohan 1980] Mohan, S.B.; Kekwick, R.G.O. Acetyl-coenzyme A carboxylase from avocado (Persea americana) plastids and spinach (Spinacia oleracea) chloroplasts (1980), Biochem. J., 187, 667-676.
[Egli 1993] Egli, M.A.; Gegenbach, B.G.; Gronwald, J.W.; Somers, D.A.; Wyse, D.L. Characterization of maize acetyl-coenzyme A carboxylase (1993), Plant Physiol., 101, 499-506.
[Bettey 1992] Bettey, M.; Ireland, R.J.; Smith, A.M. Purification and characterization of acetyl CoA carboxylase from developing pea embryos (1992), J. Plant Physiol., 140, 513-520.
[Evenson 1994] Evenson, K.J.; Gronwald, J.W.; Wyse, D.L. Purification and characterization of acetyl-coenzyme A carboxylase from diclofop-resistant and -susceptible Lolium multiflorum (1994), Plant Physiol., 105, 671-680.
[Roessler 1990] Roessler, P.G. Purification and characterization of acetyl-CoA carboxylase from diatom Cyclotella cryptica (1990), Plant Physiol., 92, 73-78.
[Watanabe 1988] Watanabe, F.; Nakano, Y.; Kitaoka, S. Subcellular location and some properties of propionyl-coenzyme A carboxylase in Euglena gracilis Z. (1988), Comp. Biochem. Physiol. B, 89, 565-568.
[Motel 1993] Motel, A.; Gunther, S.; Clauss, M.; Kobek, K.; Focke, M.; Lichtenthaler, H.K. Studies on the inhibition of biotin-containing carboxylases by acetyl-CoA carboxylase inhibitors (1993), Z. Naturforsch. C, 48, 294-300.
[Trumble 1995] Trumble, G.E.; Smith, M.A.; Winder, W.W. Purification and characterization of rat skeletal muscle acetyl-CoA carboxylase (1995), Eur. J. Biochem., 231, 192-198.
[Dehaye 1994] Dehaye, L.; Alban, C.; Job, C.; Douce, R.; Job, D. Kinetics of the two forms of acetyl-CoA carboxylase from Pisum sativum. Correlation of the substrate specificity of the enzymes and sensitivity towards aryloxyphenoxypropionate herbicides (1994), Eur. J. Biochem., 225, 1113-1123.
[Herbert 1994] Herbert, D.; Alban, C.; Cole, D.J.; Pallett, K.E.; Harwood, J.L. Characteristics of two forms of acetyl-CoA carboxylase from maize leaves (1994), Biochem. Soc. Trans., 22, 261S.
[Price 2003] Price, L.J.; Herbert, D.; Moss, S.R.; Cole, D.J.; Harwood, J.L. Graminicide insensitivity correlates with herbicide-binding co-operativity on acetyl-CoA carboxylase isoforms (2003), Biochem. J., 375, 415-423.
[Atkinson 2002] Atkinson, L.L.; Kelly, S.E.; Russell, J.C.; Bar-Tana, J.; Lopaschuk, G.D. MEDICA 16 inhibits hepatic acetyl-CoA carboxylase and reduces plasma triacylglycerol levels in insulin-resistant JCR: LA-cp rats (2002), Diabetes, 51, 1548-1555.
[Hugler 2003] Hugler, M.; Krieger, R.S.; Jahn, M.; Fuchs, G. Characterization of acetyl-CoA/propionyl-CoA carboxylase in Metallosphaera sedula. Carboxylating enzyme in the 3-hydroxypropionate cycle for autotrophic carbon fixation (2003), Eur. J. Biochem., 270, 736-744.
[Menendez 1999] Menendez, C.; Bauer, Z.; Huber, H.; Gad'on, N.; Stetter, K.O.; Fuchs, G. Presence of acetyl coenzyme A (CoA) carboxylase and propionyl-CoA carboxylase in autotrophic Crenarchaeota and indication for operation of a 3-hydroxypropionate cycle in autotrophic carbon fixation (1999), J. Bacteriol., 181, 1088-1098.
[Thampy 2000] Thampy, G.K.; Haas, M.J.; Mooradian, A.D. Troglitazone stimulates acetyl-CoA carboxylase activity through a post-translational mechanism (2000), Life Sci., 68, 699-708.
[Weatherly 2004] Weatherly, S.C.; Volrath, S.L.; Elich, T.D. Expression and characterization of recombinant fungal acetyl-CoA carboxylase and isolation of a soraphen-binding domain (2004), Biochem. J., 380, 105-110.
[Diacovich 2004] Diacovich, L.; Mitchell, D.L.; Pham, H.; Gago, G.; Melgar, M.M.; Khosla, C.; Gramajo, H.; Tsai, S.C. Crystal structure of the beta-subunit of acyl-CoA carboxylase: structure-based engineering of substrate specificity (2004), Biochemistry, 43, 14027-14036.
[Dunn 2004] Dunn, M.F.; Araiza, G.; Mora, J. Biochemical characterization of a Rhizobium etli monovalent cation-stimulated acyl-coenzyme A carboxylase with a high substrate specificity constant for propionyl-coenzyme A (2004), Microbiology, 150, 399-406.
[Tong 2005] Tong, L. Acetyl-coenzyme A carboxylase: crucial metabolic enzyme and attractive target for drug discovery (2005), Cell. Mol. Life Sci., 62, 1784-1803.
[Freiberg 2004] Freiberg, C.; Brunner, N.A.; Schiffer, G.; Lampe, T.; Pohlmann, J.; Brands, M.; Raabe, M.; Habich, D.; Ziegelbauer, K. Identification and characterization of the first class of potent bacterial acetyl-CoA carboxylase inhibitors with antibacterial activity (2004), J. Biol. Chem., 279, 26066-26073.
[Klaus 2004] Klaus, D.; Ohlrogge, J.B.; Neuhaus, H.E.; Dormann, P. Increased fatty acid production in potato by engineering of acetyl-CoA carboxylase (2004), Planta, 219, 389-396.
[Zhang 2004a] Zhang, H.; Tweel, B.; Tong, L. Molecular basis for the inhibition of the carboxyltransferase domain of acetyl-coenzyme-A carboxylase by haloxyfop and diclofop (2004), Proc. Natl. Acad. Sci. USA, 101, 5910-5915.
[Cheng 2007] Cheng, D.; Chu, C.H.; Chen, L.; Feder, J.N.; Mintier, G.A.; Wu, Y.; Cook, J.W.; Harpel, M.R.; Locke, G.A.; An, Y.; Tamura, J.K. Expression, purification, and characterization of human and rat acetyl coenzyme A carboxylase (ACC) isozymes (2007), Protein Expr. Purif., 51, 11-21.
[Kim 2007] Kim, K.W.; Yamane, H.; Zondlo, J.; Busby, J.; Wang, M. Expression, purification, and characterization of human acetyl-CoA carboxylase 2 (2007), Protein Expr. Purif., 53, 16-23.
[Swierczynski 2008] Swierczynski, J.; Goyke, E.; Korczynska, J.; Jankowski, Z. Acetyl-CoA carboxylase and fatty acid synthase activities in human hypothalamus (2008), Neurosci. Lett., 444, 209-211.
[Kaushik 2009] Kaushik, V.K.; Kavana, M.; Volz, J.M.; Weldon, S.C.; Hanrahan, S.; Xu, J.; Caplan, S.L.; Hubbard, B.K. Characterization of recombinant human acetyl-CoA carboxylase-2 steady-state kinetics (2009), Biochim. Biophys. Acta, 1794, 961-967.
[Chonan 2009] Chonan, T.; Oi, T.; Yamamoto, D.; Yashiro, M.; Wakasugi, D.; Tanaka, H.; Ohoka-Sugita, A.; Io, F.; Koretsune, H.; Hiratate, A. (4-Piperidinyl)-piperazine: a new platform for acetyl-CoA carboxylase inhibitors (2009), Bioorg. Med. Chem. Lett., 19, 6645-6648.
[Chen 2009] Chen, C.H.; Chang, M.Y.; Lin, Y.S.; Lin, D.G.; Chen, S.W.; Chao, P.M. A herbal extract with acetyl-coenzyme A carboxylase inhibitory activity and its potential for treating metabolic syndrome (2009), Metab. Clin. Exp., 58, 1297-1305.
[Arabolaza 2010] Arabolaza, A.; Shillito, M.E.; Lin, T.W.; Diacovich, L.; Melgar, M.; Pham, H.; Amick, D.; Gramajo, H.; Tsai, S.C. Crystal structures and mutational analyses of acyl-CoA carboxylase beta subunit of Streptomyces coelicolor (2010), Biochemistry, 49, 7367-7376.
[Spencer 2011] Spencer, C.M.; Schafer, X.L.; Moorman, N.J.; Munger, J. Human cytomegalovirus induces the activity and expression of acetyl-coenzyme A carboxylase, a fatty acid biosynthetic enzyme whose inhibition attenuates viral replication (2011), J. Virol., 85, 5814-5824.
[Vigueira 2011] Vigueira, P.A.; Paul, K.S. Requirement for acetyl-CoA carboxylase in Trypanosoma brucei is dependent upon the growth environment (2011), Mol. Microbiol., 80, 117-132.
[Li 2011] Li, X.; Ilarslan, H.; Brachova, L.; Qian, H.R.; Li, L.; Che, P.; Wurtele, E.S.; Nikolau, B.J. Reverse-genetic analysis of the two biotin-containing subunit genes of the heteromeric acetyl-coenzyme A carboxylase in Arabidopsis indicates a unidirectional functional redundancy (2011), Plant Physiol., 155, 293-314.
[Bourrellier 2010] Bourrellier, A.; Valot, B.; Guillot, A.; Ambard-Bretteville, F.; Vidal, J.; Hodges, M. Chloroplast acetyl-CoA carboxylase activity is 2-oxoglutarate-regulated by interaction of PII with the biotin carboxyl carrier subunit (2010), Proc. Natl. Acad. Sci. USA, 107, 502-507.
[Chuakrut 2003a] Chuakrut, S.; Arai, H.; Ishii, M.; Igarashi, Y. Characterization of a bifunctional archaeal acyl coenzyme A carboxylase (2003), J. Bacteriol., 185, 938-947.
[Alves 2011] Alves, J.; Westling, L.; Peters, E.C.; Harris, J.L.; Trauger, J.W. Cloning, expression, and enzymatic activity of Acinetobacter baumannii and Klebsiella pneumoniae acetyl-coenzyme A carboxylases (2011), Anal. Biochem., 417, 103-111.
[Rajamohan 2011] Rajamohan, F.; Marr, E.; Reyes, A.R.; Landro, J.A.; Anderson, M.D.; Corbett, J.W.; Dirico, K.J.; Harwood, J.H.; Tu, M.; Vajdos, F.F. Structure-guided inhibitor design for human acetyl-coenzyme A carboxylase by interspecies active site conversion (2011), J. Biol. Chem., 286, 41510-41519.
[Galdieri 2012] Galdieri, L.; Vancura, A. Acetyl-CoA carboxylase regulates global histone acetylation (2012), J. Biol. Chem., 287, 23865-23876.
[Hwang 2014] Hwang, I.W.; Makishima, Y.; Kato, T.; Park, S.; Terzic, A.; Park, E.Y. Human acetyl-CoA carboxylase 2 expressed in silkworm Bombyx mori exhibits posttranslational biotinylation and phosphorylation (2014), Appl. Microbiol. Biotechnol., 98, 8201-8209 .
[Monteuuis 2017] Monteuuis, G.; Suomi, F.; Keraetaer, J.M.; Masud, A.J.; Kastaniotis, A.J. A conserved mammalian mitochondrial isoform of acetyl-CoA carboxylase ACC1 provides the malonyl-CoA essential for mitochondrial biogenesis in tandem with ACSF3 (2017), Biochem. J., 474, 3783-3797 .
[Chuakrut 2003b] Chuakrut, S.; Arai, H.; Ishii, M.; Igarashi, Y. Characterization of a bifunctional archaeal acyl coenzyme A carboxylase (2003), J. Bacteriol., 185, 938-947 .
[Glatzel 2018] Glatzel, D.K.; Koeberle, A.; Pein, H.; Loeser, K.; Stark, A.; Keksel, N.; Werz, O.; Mueller, R.; Bischoff, I.; Fuerst, R. Acetyl-CoA carboxylase 1 regulates endothelial cell migration by shifting the phospholipid composition (2018), J. Lipid Res., 59, 298-311 .
[Wei 2015] Wei, J.; Tong, L. Crystal structure of the 500-kDa yeast acetyl-CoA carboxylase holoenzyme dimer (2015), Nature, 526, 723-727 .
[Laforest 2017] Laforest, M.; Soufiane, B.; Simard, M.J.; Obeid, K.; Page, E.; Nurse, R.E. Acetyl-CoA carboxylase overexpression in herbicide-resistant large crabgrass (Digitaria sanguinalis) (2017), Pest Manag. Sci., 73, 2227-2235 .